2-methoxyidazoxan
Homo sapiens, Comparative Toxicogenomics Database, MeSH C058525

Interactions in context:
- ADRA2A protein binds to 2-methoxyidazoxan (PMID 20030735)
- Epinephrine inhibits the reaction [ADRA2A protein binds to 2-methoxyidazoxan] (PMID 20030735)
- Norepinephrine inhibits the reaction [ADRA2A protein binds to 2-methoxyidazoxan] (PMID 20030735)
- Oxymetazoline inhibits the reaction [ADRA2A protein binds to 2-methoxyidazoxan] (PMID 20030735)
- xylometazoline inhibits the reaction [ADRA2A protein binds to 2-methoxyidazoxan] (PMID 20030735)
- ADRA2B protein binds to 2-methoxyidazoxan (PMID 20030735)
- Epinephrine inhibits the reaction [ADRA2B protein binds to 2-methoxyidazoxan] (PMID 20030735)
- Norepinephrine inhibits the reaction [ADRA2B protein binds to 2-methoxyidazoxan] (PMID 20030735)
- Oxymetazoline inhibits the reaction [ADRA2B protein binds to 2-methoxyidazoxan] (PMID 20030735)
- xylometazoline inhibits the reaction [ADRA2B protein binds to 2-methoxyidazoxan] (PMID 20030735)
- ADRA2C protein binds to 2-methoxyidazoxan (PMID 20030735)
- Epinephrine inhibits the reaction [ADRA2C protein binds to 2-methoxyidazoxan] (PMID 20030735)
- Norepinephrine inhibits the reaction [ADRA2C protein binds to 2-methoxyidazoxan] (PMID 20030735)
- Oxymetazoline inhibits the reaction [ADRA2C protein binds to 2-methoxyidazoxan] (PMID 20030735)
- xylometazoline inhibits the reaction [ADRA2C protein binds to 2-methoxyidazoxan] (PMID 20030735)
